EC 6.1.1.17: glutamate-tRNA ligase (BRENDA) (part 2 of 6)
Reaction: ATP + L-glutamate + tRNAGlu = AMP + diphosphate + L-glutamyl-tRNAGlu

Substrates and products:
- ATP-diphosphate exchange; Vigna radiata var. radiata [Lea 1972]
- D-GluRS glutamylates tRNAGlu only; Thermotoga maritima, Thermotoga maritima TM1351 [Ito 2010]
- GluRS interacts with the accessory protein Arc1p, interaction mode and structure, overview; Saccharomyces cerevisiae [Simader 2006a, Simader 2006b]
- Pseudomonas aeruginosa GluRS is a discriminating GluRS and requires the presence of tRNAGlu to produce a glutamyl-AMP intermediate. Development of a robust aminoacylation-based scintillation proximity assay (SPA) assay. Residue Arg147 interacts with the tRNAGlu C74 phosphate, residues Asp44 and Arg47 interact with the 2'-hydroxyl group of C75, and residues Tyr187 and Thr43 interact with the adenosine base and the 5'-hydroxyl group of A76; Pseudomonas aeruginosa, Pseudomonas aeruginosa ATCC 15692 / DSM 22644 / CIP 104116 / JCM 14847 / LMG 12228 / 1C / PRS 101 / PAO1 [Hu 2015]
- discriminating GluRS specifically aminoacylates tRNAGlu with glutamate. Acidithiobacillus ferrooxidans GluRS1 contains cysteines 98, 100 and 125 together with glutamate 127 clustered in the catalytic domain; Acidithiobacillus ferrooxidans [Katz 2010]
- efficient glutamylation demands optimal binding of substrates (ATP, tRNAGlu and L-glutamic acid) by GluRS. Binding of tRNAGlu induces conformational changes in GluRS that stimulates the binding of L-glutamic acid leading to the productive binding of ATP. L-glutamic acid is first activated by GluRS in presence of ATP to form the adenylate complex. This is followed by the catalytic step where the acceptor stem of tRNAGlu is glutamylated; Escherichia coli [Chongdar 2015]
- erythro-4-methyl-L-glutamic acid, erythro-4-hydroxy-DL-glutamic acid, or 2(S),4(S)-4-hydroxy-4-methyl-L-glutamic acid can promote ATP-diphosphate exchange; Vigna radiata var. radiata, Hemerocallis fulva [Lea 1972]
- glutamate and glutamine acceptor activity with wild-type and mutant tRNAGlns with native and recombinant enzyme, overview; Bacillus subtilis [Kim 1998]
- isoform GluRS2 is unable to produce Glu-tRNAGlu. Within a series of tRNA chimeras containing 75% tRNAGln and 25% tRNAGlu2 character, GluRS2 recognizes major identity elements clustered in the tRNAGln acceptor stem. Mutations in the tRNA anticodon or at the discriminator base have little to no impact on enzyme specificity and activity; Helicobacter pylori [Chang 2009]
- no recognition of recombinant tRNA mutants AQ(GU) and AQ(GC); Saccharolobus solfataricus, Methanocaldococcus jannaschii, Archaeoglobus fulgidus, Pyrococcus horikoshii, Methanosarcina mazei, Aeropyrum pernix, Methanococcus thermoautotrophicum [Santoro 2003]
- substrate and co-factor recognition and binding structures, GluRS and tRNAGlu collaborate to form a highly complementary L-glutamate-binding site, the collaborative site is functional, amino acid specificity is generated in the GluRS-tRNA complex, overview; Thermus thermophilus [Sekine 2006]
- tRNAGlu-dependent ATP-diphosphate exchange; Escherichia coli [Kern 1979a, Kern 1979c]
- the enzyme also catalyzes ATP-diphosphate exchange; Escherichia coli [Dubois 2004]
- the identity of tRNAGlu is determined by the bases set U34,U35, C36, A37, G1.C72, U2.A71, U11.A24, U13.G22..A46, and DELTA47, if this set is transplanted to tRNAAsp in addition to C4.G69 and C12.G23..C9, the tRNAAsp is a substrate for the enzyme, while tRNAGlu modification at the bases of the determinant set results in reduced activity; Escherichia coli [Sekine 1999]
- the upstream WHEP pair of EPRS directs high-affinity binding to GAIT element-bearing mRNAs, while the overlapping, downstream pair binds NSAP1, which inhibits mRNA binding. Interaction of EPRS with ribosomal protein L13a and GAPDH induces a conformational witch that rescues mRNA binding and restores translational control, interaction analysis, overview; Homo sapiens [Jia 2008]
- thermal stability and structural analysis of tRNA substrates, overview; Escherichia coli [Gustilo 2007]
- threo-4-methyl-DL-glutamic acid or threo-4-hydroxy-L-glutamic acid can promote ATP-diphosphate exchange; Vigna radiata var. radiata, Caesalpinia bondue [Lea 1972]
- ATP + Glu + tRNAAsp -> AMP + diphosphate + L-glutamyl-tRNAAsp (tRNAGlu is not used as substrate); Escherichia coli [Dubois 2004]
- ATP + Glu + tRNAAsp -> AMP + diphosphate + L-glutamyl-tRNAAsp (the enzyme glutamylates the queuosine residue, a modified nucleoside at the wooble position of the tRNAASp QUC anticodon. The enzyme is not able to glutamylate tRNAAsp isolated from an Escherichia coli tRNA-guanosine transglycosylase minus strain deprived of the capacity to exchange guanosine 34 with queuosine); Escherichia coli [Blaise 2004]
- ATP + Glu + tRNAGln -> AMP + diphosphate + L-glutamyl-tRNAGln; Acidithiobacillus ferrooxidans [Nunez 2004]
- ATP + Glu + tRNAGlU -> AMP + diphosphate + L-glutamyl-tRNAGlU (GluRS1); Helicobacter pylori, Helicobacter pylori GluRS1, Helicobacter pylori GluRS2 [Salazar 2003]
- ATP + Glu + tRNAGlU -> AMP + diphosphate + L-glutamyl-tRNAGlU (GluRS1 cannot form Glu-tRNAGln); Helicobacter pylori, Helicobacter pylori GluRS1 [Lee 2004]
- ATP + glutamate + chloroplastic tRNAGln -> AMP + diphosphate + gluamyl-tRNAGln (misacylation); Chlamydomonas reinhardtii, Hordeum vulgare [Chen 1990, Willows 1995, Schön 1988]
- ATP + L-glutamate + tRNA3Glu -> AMP + diphosphate + L-glutamyl-tRNA3Glu; Escherichia coli [Lapointe 1972b]
- ATP + L-glutamate + tRNAAsp -> AMP + diphosphate + L-glutamyl-tRNAAsp (adB gene encodes a truncated GluRS that lacks the C-terminal third of the protein and, consequently the anticodon binding domain. The YadB protein transfers Glu onto tRNAAsp. Neither tRNAGlu nor tRNAGln are substrates); Escherichia coli [Salazar 2004]
- ATP + L-glutamate + tRNAGln -> AMP + diphosphate + L-glutamyl-tRNAGln; Chlamydia trachomatis, Helicobacter pylori [Raczniak 2001, Chang 2009]
- ATP + L-glutamate + tRNAGln -> AMP + diphosphate + L-glutamyl-tRNAGln (enzyme is active with the tRNAGln from Bacillus subtilis and the isoacceptor tRNAGln1, but not tRNAGln2, from Escherichia coli, the major recognition element is U at position 34); Bacillus subtilis [Kim 1998]
- ATP + L-glutamate + tRNAGln -> AMP + diphosphate + L-glutamyl-tRNAGln (mitochondrial glutamyl-tRNA synthetase efficiently aminoacylates both tRNAGln to form Glu-tRNAGln and tRNAGlu to form Glu-tRNAGlu); Homo sapiens [Nagao 2009]
- ATP + L-glutamate + tRNAGlu -> AMP + diphosphate + L-glutamyl-tRNAGlu; Bos taurus, Sinorhizobium meliloti, Geobacillus stearothermophilus, Geobacillus stearothermophilus 168T, Cyanidium caldarium, Escherichia coli, Chlamydomonas reinhardtii, Thermus thermophilus, Thermus thermophilus HB8 / ATCC 27634 / DSM 579, Saccharomyces cerevisiae, Bacillus subtilis, Vigna radiata var. radiata, Hemerocallis fulva, Caesalpinia bondue, Bacillus subtilis 168, Triticum aestivum, Hordeum vulgare, Saccharomyces cerevisiae RS453, Mus musculus, Acidithiobacillus ferrooxidans, Mycobacterium tuberculosis, Mycobacterium tuberculosis H37Rv [Walker 1983, Laberge 1989, Gagnon 1996, Breton 1990, Houghton 1989, Dorion 1993, Lin 1992, Willows 1995, Nureki 1992, Tateno 1995, Liu 1995, Simos 1996, Chang 1990, Nureki 1995, Liu 1993, Lapointe 1972a, Lapointe 1972b, Lapointe 1972c, Lea 1972, Powers 1978, Kern 1979a, Kern 1979b, Kern 1981, Proulx 1983, Ratinaud 1983]
- ATP + L-glutamate + tRNAGlu -> AMP + diphosphate + L-glutamyl-tRNAGlu; further papers [Thomes 1983, Kohda 1983, Hara-Yokoyama 1984, Lapointe 1985, Proulx 1985, Schön 1988, Bothra 1997, Graindorge 2005, Bernier 2005, Levican 2007, Saha 2009, Paravisi 2009]
- ATP + L-glutamate + tRNAGlu -> AMP + diphosphate + L-glutamyl-tRNAGlu (ERS recognizes the 2-thionyl group of 2-thio-5-methylaminomethyluridine in the first or wobble anticodon position of tRNAGlu, specific, though tenuous interaction, recognition determinants and mechanism, overview); Escherichia coli [Gustilo 2007]
- ATP + L-glutamate + tRNAGlu -> AMP + diphosphate + L-glutamyl-tRNAGlu (a two-step aminoacylation reaction); Saccharomyces cerevisiae, Saccharomyces cerevisiae ATCC 204508 / S288c [Hadd 2014]
- ATP + L-glutamate + tRNAGlu -> AMP + diphosphate + L-glutamyl-tRNAGlu (analysis of domain functions in enzyme-substrate interactions, overview); Escherichia coli [Saha 2008]
- ATP + L-glutamate + tRNAGlu -> AMP + diphosphate + L-glutamyl-tRNAGlu (charges tRNAGlu from barley and from E. coli); Tetradesmus obliquus [Vothknecht 1994]
- ATP + L-glutamate + tRNAGlu -> AMP + diphosphate + L-glutamyl-tRNAGlu (chemically modified tRNAGlu modified by monobromobimane or CNBr is a poor substrate. tRNAGlu from the chloroplast of barley, Chlamydomonas reinhardtii, tobacco, cucumber, wheat, and spinach, and tRNAGlu from Synechocystis PCC6803, Escherichia coli, barley germ and bakers yeast are effective substrates, G10, A26, U35 and A37 are recognition elements of barley enzyme); Hordeum vulgare [Willows 1995]
- ATP + L-glutamate + tRNAGlu -> AMP + diphosphate + L-glutamyl-tRNAGlu (enzyme has dual substrate specificity for L-glutamate and L-proline); Oryctolagus cuniculus [Norcum 1999]
- ATP + L-glutamate + tRNAGlu -> AMP + diphosphate + L-glutamyl-tRNAGlu (enzyme utilizes tRNAGlu from Bacillus subtilis, not from Escherichia coli); Bacillus subtilis [Kim 1998]
- ATP + L-glutamate + tRNAGlu -> AMP + diphosphate + L-glutamyl-tRNAGlu (eukaryotic-type discriminating glutamyl-tRNA synthetase, inability to utilize Escherichia coli tRNA as substrate); Trypanosoma brucei [Rinehart 2004]
- ATP + L-glutamate + tRNAGlu -> AMP + diphosphate + L-glutamyl-tRNAGlu (existence of an enzyme-AMP-Glu intermediate in the aminoacylation reaction); Escherichia coli [Kern 1980]
- ATP + L-glutamate + tRNAGlu -> AMP + diphosphate + L-glutamyl-tRNAGlu (glutamylate E. coli tRNAGluF, not cytoplasmic tRNAGlu from yeast and barley); Chlamydomonas reinhardtii [Chen 1990]
- ATP + L-glutamate + tRNAGlu -> AMP + diphosphate + L-glutamyl-tRNAGlu (in absence of tRNAGlu, GluRS binds to D-glutamate as well as L-glutamate); Thermus thermophilus [Hara-Yokoyama 1986]
- ATP + L-glutamate + tRNAGlu -> AMP + diphosphate + L-glutamyl-tRNAGlu (mitochondrial glutamyl-tRNA synthetase efficiently aminoacylates both tRNAGln to form Glu-tRNAGln and tRNAGlu to form Glu-tRNAGlu); Homo sapiens [Nagao 2009]
- ATP + L-glutamate + tRNAGlu -> AMP + diphosphate + L-glutamyl-tRNAGlu (specific modification of the 5-(methylaminomethyl)-2-thiouridine group in the anticodon of E. coli tRNAGlu by cyanogen bromide results in a 5fold decrease of the maximal rate of Glu-tRNAGlu synthesis, but unaffected rate of tRNAGlu-promoted ATP-diphosphate exchange); Escherichia coli [Kern 1979c]
- ATP + L-glutamate + tRNAGlu -> AMP + diphosphate + L-glutamyl-tRNAGlu (structural bases of transfer RNA-dependent L-glutamate recognition and activation by the enzyme, the glutamate-binding site is immature in the absence of tRNA, overview); Thermus thermophilus [Sekine 2006]
- ATP + L-glutamate + tRNAGlu -> AMP + diphosphate + L-glutamyl-tRNAGlu (tRNAGlu binding causes conformational changes in the enzyme, glutamine binding mechanism, in presence or absence of tRNA); Thermus thermophilus [Sekine 2003]
- ATP + L-glutamate + tRNAGlu -> AMP + diphosphate + L-glutamyl-tRNAGlu (the major recognition element of the tRNAGlu is U at position 34, activity with wild-type and mutant tRNAs, overview); Escherichia coli [Madore 1999]
- ATP + L-glutamate + tRNAGlu -> AMP + diphosphate + L-glutamyl-tRNAGlu (wild-type tRNAGlu and tRNA AE(GU)); Saccharolobus solfataricus, Methanocaldococcus jannaschii, Archaeoglobus fulgidus, Pyrococcus horikoshii, Methanosarcina mazei, Aeropyrum pernix, Methanococcus thermoautotrophicum [Santoro 2003]
- ATP + L-glutamate + tRNAGlu <=> AMP + diphosphate + L-glutamyl-tRNAGlu (a two-step reaction); Escherichia coli [Balg 2007]
- ATP + L-glutamate + tRNAGlu mutant C36G -> AMP + diphosphate + L-glutamyl-tRNAGlu mutant C36G (mutant R358Q, low activity with the wild-type enzyme); Thermus thermophilus [Sekine 2001]
- ATP + L-glutamate + tRNAGlu wild-type -> AMP + diphosphate + L-glutamyl-tRNAGlu wild-type (enzyme is specific for tRNAGlu); Thermus thermophilus [Sekine 2001]
- ATP + L-glutamate + wild type tRNAGlu -> AMP + diphosphate + L-glutamyl-tRNAGlu; Thermus thermophilus [Sekine 2001]
- ATP + L-proline + tRNAGlu -> AMP + diphosphate + L-prolyl-tRNAGlu (enzyme has dual substrate specificity for L-glutamate and L-proline); Oryctolagus cuniculus [Norcum 1999]

Cofactors:
- ATP; Chlamydia trachomatis, Bacillus subtilis, Arabidopsis thaliana, Escherichia coli, Acidithiobacillus ferrooxidans, Helicobacter pylori, Oryctolagus cuniculus, Thermus thermophilus, Saccharolobus solfataricus, Methanocaldococcus jannaschii, Archaeoglobus fulgidus, Pyrococcus horikoshii, Methanosarcina mazei, Aeropyrum pernix, Methanococcus thermoautotrophicum, Saccharomyces cerevisiae, Streptococcus pneumoniae, Homo sapiens, Babesia bovis, Plasmodium falciparum, Methanobacterium thermoautotrophicus, Methanothermobacter thermautotrophicus, Pseudomonas aeruginosa, Mus musculus [Raczniak 2001, Kim 1998, Pelchat 1998, Day 1998, Desjardins 1998, Sekine 1999, Madore 1999, Nunez 2004, Norcum 1999, Sekine 2001, Santoro 2003, Pelchat 1999, Simader 2006a, Balg 2007, Mizrachi Nebenzahl 2007, Simader 2006b, Levican 2007, Gustilo 2007, Saha 2008, Jia 2008, Katz 2010, Balg 2010, Pedroni 2012, Mailu 2013, Grant 2013]
- ATP; further papers [O'Donoghue 2011, Chongdar 2014, Chongdar 2015, Hu 2015, Hadd 2014, Lee 2016, Blais 2015]
- ATP (ATP binds to the 'productive' subsite, due to the tRNA-induced rearrangement of the binding site, which is, at least partially, the structural basis of the tRNA-dependent enzyme activation for amino acid activation); Thermus thermophilus [Sekine 2006]
- ATP (binding mechanism, in presence or absence of tRNA); Thermus thermophilus [Sekine 2003]

References:
[Walker 1983] Walker, E.J.; Treacy, G.B.; Jeffrey, P.D. Molecular weights of mitochondrial and cytoplasmic aminoacyl-tRNA synthetases of beef liver and their complexes (1983), Biochemistry, 22, 1934-1941.
[Laberge 1989] Laberge, S.; Belair, M.; Verreault, A.; Bell, A.W.; Bordeleau, L.M.; Lapointe, J. Purification and partial amino acid sequence of a glutamyl-tRNA synthetase from Rhizobium meliloti (1989), Biochem. Cell Biol., 67, 674-679.
[Gagnon 1996] Gagnon, Y.; Lacoste, L.; Champagne, N.; Lapointe, J. Widespread use of the glu-tRNAGln transamidation pathway among bacteria. A member of the alpha purple bacteria lacks glutaminyl-tRNA synthetase (1996), J. Biol. Chem., 271, 14856-14863.
[Breton 1990] Breton, R.; Watson, D.; Yaguchi, M.; Lapointe, J. Glutamyl-tRNA synthetase of Bacillus subtilis 168T and of Bacillus stearothermophilus. Cloning and sequencing of the gltX genes and comparison with other aminoacyl-tRNA synthetases (1990), J. Biol. Chem., 265, 18248-18255.
[Chen 1990] Chen, M.W.; Jahn, D.; Schon, A.; O'Neill, G.P.O.; Söll, D. Purification and characterization of Chlamydomonas reinhardtii chloroplast glutamyl-tRNA synthetase, a natural misacylating enzyme (1990), J. Biol. Chem., 265, 4054-4057.
[Houghton 1989] Houghton, J.D.; Brown, S.B.; Gough, S.P.; Kannangara, C.G. Biosynthesis of DELTA-aminolevulinate in Cyanidium caldarium: characterization of tRNAGlu ligase, dehydrogenase and glutamate 1-semialdehyde aminotransferase (1989), Carlsberg Res. Commun., 54, 131-143.
[Dorion 1993] Dorion, C.; Chenvert, R.; Lacoste, L.; Lapointe, J. Synthesis of an inhibitor of glutamyl-tRNA synthetase (1993), Bioorg. Med. Chem. Lett., 3, 2699-2702.
[Lin 1992] Lin, S.X.; Brisson, A.; Liu, J.; Roy, P.H.; Lapointe, J. Higher specific activity of the Escherichia coli glutamyl-tRNA synthetase purified to homogeneity by a six-hour procedure (1992), Protein Expr. Purif., 3, 71-74.
[Willows 1995] Willows, R.D.; Kannangara, C.G.; Pontoppidan, B. Nucleotides of tRNA(Glu) involved in recognition by barley chloroplast glutamyl-tRNA synthetase and glutamyl-tRNA reductase (1995), Biochim. Biophys. Acta, 1263, 228-234.
[Nureki 1992] Nureki, O.; Suzuki, K.; Hara-Yokoyama, M.; Kohno, T.; Matsuzawa, H.; Ohta, T.; Shimizu, T.; Morikawa, K.; Miyazawa, T.; Yokoyama, S. Glutamyl-tRNA synthetase from Thermus thermophilus HB8. Molecular cloning of the gltX gene and crystallization of the overproducing protein (1992), Eur. J. Biochem., 204, 465-472.
[Tateno 1995] Tateno, M.; Nureki, O.; Sekine, S.i.; Kaneda, K.; Go, M.; Yokoyama, S. A three-dimensional structure model of the complex of glutamyl-tRNA synthetase and its cognate tRNA (1995), FEBS Lett., 377, 77-81.
[Liu 1995] Liu, J.; Gagnon, Y.; Gauthier, J.; Furenlid, L.; L'Heureux, P.J.; Auger, M.; Nureki, O.; Yokoyama, S.; Lapointe, J. The zinc-binding site of Escherichia coli glutamyl-tRNA synthetase is located in the acceptor-binding domain (1995), J. Biol. Chem., 270, 15162-15169.
[Simos 1996] Simos, G.; Segref, A.; Fasiolo, F.; Hellmuth, K.; Shevchenko, A.; Mann, M.; Hurt, E.C. The yeast protein Arc1p binds to tRNA and functions as a cofactor for the methionyl- and glutamyl-tRNA synthetases (1996), EMBO J., 15, 5437-5448.
[Chang 1990] Chang, T.E.; Wegmann, B.; Wang, W. Purification and characterization of glutamyl-tRNA synthetase. An enzyme involved in chlorophyll biosynthesis (1990), Plant Physiol., 93, 1641-1649.
[Nureki 1995] Nureki, O.; Vassylyev, D.G.; Katayanagi, K.; Shimizu, T.; Sekine, S.i.; Kigawa, T.; Miyazawa, T.; Yokoyama, S.; Morikawa, K. Architectures of class-defining and specific domains of glutamyl-tRNA synthetase (1995), Science, 267, 1958-1965.
[Liu 1993] Liu, J.; Lin, S.X.; Blochet, J.E.; Pezolet, M.; Lapointe, J. The glutamyl-tRNA synthetase of Escherichia coli contains one atom of zinc essential for its native conformation and its catalytic activity (1993), Biochemistry, 32, 11390-11396.
[Lapointe 1972a] Lapointe, J.; Söll, D. Glutamyl transfer ribonucleic acid synthetase of Escherichia coli. Purification and propertiers (1972), J. Biol. Chem., 247, 4966-4974.
[Lapointe 1972b] Lapointe, J.; Söll, D. Glutamyl transfer ribonucleic acid synthetase of Escherichia coli. II. Interaction with intact glutamyl transfer ribonucleic acid (1972), J. Biol. Chem., 247, 4975-4981.
[Lapointe 1972c] Lapointe, J.; Soll, D. Glutamyl transfer ribonucleic acid synthetase of Escherichia coli (1972), J. Biol. Chem., 247, 4982-4985.
[Lea 1972] Lea, P.J.; Fowden, L. Stereospecificity of glutamyl-tRNA synthetase isolated from higher plants (1972), Phytochemistry, 11, 2129-2138.
[Powers 1978] Powers, D.M.; Ginsburg, A. Monomeric structure of glutamyl-tRNA synthetase in Escherichia coli (1978), Arch. Biochem. Biophys., 191, 673-679.
[Kern 1979a] Kern, D.; Potier, S.; Boulanger, Y.; Lapointe, J. The Monomeric glutamyl-tRNA synthetase of Escherichia coli. Purification and relation between its structural and catalytic properties (1979), J. Biol. Chem., 254, 518-524.
[Kern 1979b] Kern, D.; Lapointe, J. The glutamyl-tRNA synthetase of Escherichia coli: substrate-induced protection against its thermal inactivation (1979), Nucleic Acids Res., 7, 501-515.
[Kern 1979c] Kern, D.; Lapointe, J. Glutamyl transfer ribonucleic acid synthetase of Escherichia coli. Effect of alteration of the 5-(methylaminomethyl)-2-thiouridine in the anticodon of glutamic acid transfer ribonucleic acid on the catalytic mechanism (1979), Biochemistry, 18, 5819-5826.
[Kern 1980] Kern, D.; Lapointe, J. The catalytic mechanism of the glutamyl-tRNA synthetase from Escherichia coli. Detection of an intermediate complex in which glutamate is activated (1980), J. Biol. Chem., 255, 1956-1961.
[Kern 1981] Kern, D.; Lapointe, J. The catalytic mechanism of glutamyl-tRNA synthetase of Escherichia coli. A steady-state kinetic investigation (1981), Eur. J. Biochem., 115, 29-38.
[Proulx 1983] Proulx, M.; Duplain, L.; Lacoste, L.; Yaguchi, M.; Lapointe, J. The monomeric glutamyl-tRNA synthetase from Bacillus subtilis 168 and its regulatory factor. Their purification, characterization, and the study of their interaction (1983), J. Biol. Chem., 258, 753-759.
[Ratinaud 1983] Ratinaud, M.H.; Thomes, J.C.; Julien, R. Glutamyl-tRNA synthetases from wheat. Isolation and characterization of three dimeric enzymes (1983), Eur. J. Biochem., 135, 471-477.
[Thomes 1983] Thomes, J.C.; Ratinaud, M.H.; Julien, R. Dimeric glutamyl-tRNA synthetases from wheat. Kinetic properties and functional structures (1983), Eur. J. Biochem., 135, 479-484.
[Kohda 1983] Kohda, D.; Hara, M.; Yokoyama, S.; Miyazawa, T. Aminoacyl-tRNA synthetases from an extreme thermophile, Thermus thermophilus HB8 (1983), Nucleic Acids Symp. Ser., 12, 153-154.
[Hara-Yokoyama 1984] Hara-Yokoyama, M.; Yokoyama, S.; Miyazawa, T. Purification and characterization of glutamyl-tRNA synthetase from an extreme thermophile, Thermus thermophilus HB8 (1984), J. Biochem., 96, 1599-1607.
[Lapointe 1985] Lapointe, J.; Levasseur, S.; Kern, D. Glutamyl-tRNA synthetase from Escherichia coli (1985), Methods Enzymol., 113, 42-49.
[Proulx 1985] Proulx, M.; Lapointe, J. Purification of glutamyl-tRNA synthetase from Bacillus subtilis (1985), Methods Enzymol., 113, 50-54.
[Hara-Yokoyama 1986] Hara-Yokoyama, M.; Yokoyama, S.; Miyazawa, T. Conformation change of tRNAGlu in the complex with glutamyl-tRNA synthetase is required for specific binding of L-glutamate (1986), Biochemistry, 25, 7031-7036.
[Schön 1988] Schön, A.; Söll, D. tRNA specificity of a mischarging aminoacyl-tRNA synthetase: glutamyl-tRNA synthetase from barley chloroplasts (1988), FEBS Lett., 228, 241-244.
[Vothknecht 1994] Vothknecht, U.C.; Senger, H.; Dörnemann, D. Purification and partial characterization of a glutamyl-tRNA synthetase from the unicellular green alga Scenedesmus obliquus, mutant C-2A' (1994), Planta, 192, 256-260.
[Bothra 1997] Bothra, A.K.; Roy, S.; Mandal, C.; Mukhophadhyay, C. Role of zinc in tRNA-acceptor stem binding by glutamyl-tRNA synthetase from E. coli: a molecular modeling study (1997), J. Biomol. Struct. Dyn., 15, 19-25.
[Raczniak 2001] Raczniak, G.; Becker, H.D.; Min, B.; Söll, D. A single amidotransferase forms asparaginyl-tRNA and glutaminyl-tRNA in Chlamydia trachomatis (2001), J. Biol. Chem., 276, 45862-45867.
[Kim 1998] Kim, S.I.; Soll, D. Major identity element of glutamine tRNAs from Bacillus subtilis and Escherichia coli in the reaction with B. subtilis glutamyl-tRNA synthetase (1998), Mol. Cells, 8, 459-465.
[Pelchat 1998] Pelchat, M.; Lacoste, L.; Yang, F.; Lapointe, J. Overproduction of the Bacillus subtilis glutamyl-tRNA synthetase in its host and its toxicity to Escherichia coli (1998), Can. J. Microbiol., 44, 378-381.
[Day 1998] Day, I.S.; Golovkin, M.; Reddy, A.S. Cloning of the cDNA for glutamyl-tRNA synthetase from Arabidopsis thaliana (1998), Biochim. Biophys. Acta, 1399, 219-224.
[Desjardins 1998] Desjardins, M.; Garneau, S.; Desgagnes, J.; Lacoste, L.; Yang, F.; Lapointe, J.; Chenevert, R. Glutamyl adenylate analogs are inhibitors of glutamyl-tRNA synthetase (1998), Bioorg. Chem., 26, 1-13.
[Sekine 2003] Sekine, S.; Nureki, O.; Dubois, D.Y.; Bernier, S.; Chenevert, R.; Lapointe, J.; Vassylyev, D.G.; Yokoyama, S. ATP binding by glutamyl-tRNA synthetase is switched to the productive mode by tRNA binding (2003), EMBO J., 22, 676-688.
[Sekine 1999] Sekine, S.I.; Nureki, O.; Tateno, M.; Yokoyama, S. The identity determinants required for the discrimination between tRNAGlu and tRNAAsp by glutamyl-tRNA synthetase from Escherichia coli (1999), Eur. J. Biochem., 261, 354-360.
[Madore 1999] Madore, E.; Florentz, C.; Giege, R.; Sekine, S.; Yokoyama, S.; Lapointe, J. Effect of modified nucleotides on Escherichia coli tRNAGlu structure and on its aminoacylation by glutamyl-tRNA synthetase. Predominant and distinct roles of the mnm5 and s2 modifications of U34 (1999), Eur. J. Biochem., 266, 1128-1135.
[Nunez 2004] Nunez, H.; Lefimil, C.; Min, B.; Soll, D.; Orellana, O. In vivo formation of glutamyl-tRNA(Gln) in Escherichia coli by heterologous glutamyl-tRNA synthetases (2004), FEBS Lett., 557, 133-135.
[Norcum 1999] Norcum, M.T.; Dignam, J.D. Immunoelectron microscopic localization of glutamyl-/prolyl-tRNA synthetase within the eukaryotic multisynthetase complex (1999), J. Biol. Chem., 274, 12205-12208.
[Sekine 2001] Sekine, S.; Nureki, O.; Shimada, A.; Vassylyev, D.G.; Yokoyama, S. Structural basis for anticodon recognition by discriminating glutamyl-tRNA synthetase (2001), Nat. Struct. Biol., 8, 203-206.
[Santoro 2003] Santoro, S.W.; Anderson, J.C.; Lakshman, V.; Schultz, P.G. An archaebacteria-derived glutamyl-tRNA synthetase and tRNA pair for unnatural amino acid mutagenesis of proteins in Escherichia coli (2003), Nucleic Acids Res., 31, 6700-6709.
[Pelchat 1999] Pelchat, M.; Lapointe, J. In vivo and in vitro processing of the Bacillus subtilis transcript coding for glutamyl-tRNA synthetase, serine acetyltransferase, and cysteinyl-tRNA synthetase (1999), RNA, 5, 281-289.
[Graindorge 2005] Graindorge, J.S.; Senger, B.; Tritch, D.; Simos, G.; Fasiolo, F. Role of Arc1p in the modulation of yeast glutamyl-tRNA synthetase activity (2005), Biochemistry, 44, 1344-1352.
[Rinehart 2004] Rinehart, J.; Horn, E.K.; Wei, D.; Soll, D.; Schneider, A. Non-canonical eukaryotic glutaminyl- and glutamyl-tRNA synthetases form mitochondrial aminoacyl-tRNA in Trypanosoma brucei (2004), J. Biol. Chem., 279, 1161-1166.
[Bernier 2005] Bernier, S.; Dubois, D.Y.; Habegger-Polomat, C.; Gagnon, L.P.; Lapointe, J.; Chenevert, R. Glutamylsulfamoyladenosine and pyroglutamylsulfamoyladenosine are competitive inhibitors of E. coli glutamyl-tRNA synthetase (2005), J. Enzyme Inhib. Med. Chem., 20, 61-67.
[Lee 2004] Lee, J.; Hendrickson, T.L. Divergent anticodon recognition in contrasting glutamyl-tRNA synthetases (2004), J. Mol. Biol., 344, 1167-1174.
[Blaise 2004] Blaise, M.; Becker, H.D.; Keith, G.; Cambillau, C.; Lapointe, J.; Giege, R.; Kern, D. A minimalist glutamyl-tRNA synthetase dedicated to aminoacylation of the tRNAAsp QUC anticodon (2004), Nucleic Acids Res., 32, 2768-2775.
[Salazar 2003] Salazar, J.C.; Ahel, I.; Orellana, O.; Tumbula-Hansen, D.; Krieger, R.; Daniels, L.; Soll, D. Coevolution of an aminoacyl-tRNA synthetase with its tRNA substrates (2003), Proc. Natl. Acad. Sci. USA, 100, 13863-13868.
[Dubois 2004] Dubois, D.Y.; Blaise, M.; Becker, H.D.; Campanacci, V.; Keith, G.; Giege, R.; Cambillau, C.; Lapointe, J.; Kern, D. An aminoacyl-tRNA synthetase-like protein encoded by the Escherichia coli yadB gene glutamylates specifically tRNAAsp (2004), Proc. Natl. Acad. Sci. USA, 101, 7530-7535.
[Salazar 2004] Salazar, J.C.; Ambrogelly, A.; Crain, P.F.; McCloskey, J.A.; Soll, D. A truncated aminoacyl-tRNA synthetase modifies RNA (2004), Proc. Natl. Acad. Sci. USA, 101, 7536-7541.
[Simader 2006a] Simader, H.; Hothorn, M.; Suck, D. Structures of the interacting domains from yeast glutamyl-tRNA synthetase and tRNA-aminoacylation and nuclear-export cofactor Arc1p reveal a novel function for an old fold (2006), Acta Crystallogr. Sect. D, 62, 1510-1519.
[Balg 2007] Balg, C.; Blais, S.P.; Bernier, S.; Huot, J.L.; Couture, M.; Lapointe, J.; Chenevert, R. Synthesis of beta-ketophosphonate analogs of glutamyl and glutaminyl adenylate, and selective inhibition of the corresponding bacterial aminoacyl-tRNA synthetases (2007), Bioorg. Med. Chem., 15, 295-304.
[Mizrachi Nebenzahl 2007] Mizrachi Nebenzahl, Y.; Bernstein, A.; Portnoi, M.; Shagan, M.; Rom, S.; Porgador, A.; Dagan, R. Streptococcus pneumoniae surface-exposed glutamyl tRNA synthetase, a putative adhesin, is able to induce a partially protective immune response in mice (2007), J. Infect. Dis., 196, 945-953.
[Simader 2006b] Simader, H.; Hothorn, M.; Koehler, C.; Basquin, J.; Simos, G.; Suck, D. Structural basis of yeast aminoacyl-tRNA synthetase complex formation revealed by crystal structures of two binary sub-complexes (2006), Nucleic Acids Res., 34, 3968-3979.
[Levican 2007] Levican, G.; Katz, A.; de Armas, M.; Nunez, H.; Orellana, O. Regulation of a glutamyl-tRNA synthetase by the heme status (2007), Proc. Natl. Acad. Sci. USA, 104, 3135-3140.
[Gustilo 2007] Gustilo, E.M.; Dubois, D.Y.; Lapointe, J.; Agris, P.F. E. coli glutamyl-tRNA synthetase is inhibited by anticodon stem-Loop domains and a minihelix (2007), RNA Biol., 4, 85-92.
[Sekine 2006] Sekine, S.; Shichiri, M.; Bernier, S.; Chenevert, R.; Lapointe, J.; Yokoyama, S. Structural bases of transfer RNA-dependent amino acid recognition and activation by glutamyl-tRNA synthetase (2006), Structure, 14, 1791-1799.
[Saha 2008] Saha, R.; Dasgupta, S.; Basu, G.; Roy, S. A chimeric glutamyl: glutaminyl-tRNA synthetase: implications for evolution (2008), Biochem. J., 15, 449-455.
[Jia 2008] Jia, J.; Arif, A.; Ray, P.S.; Fox, P.L. WHEP domains direct noncanonical function of glutamyl-prolyl tRNA synthetase in translational control of gene expression (2008), Mol. Cell, 29, 679-690.
[Saha 2009] Saha, R.; Dasgupta, S.; Basu, G.; Roy, S. A chimaeric glutamyl:glutaminyl-tRNA synthetase: Implications for evolution (2009), Biochem. J., 417, 449-455.
[Paravisi 2009] Paravisi, S.; Fumagalli, G.; Riva, M.; Morandi, P.; Morosi, R.; Konarev, P.V.; Petoukhov, M.V.; Bernier, S.; Chenevert, R.; Svergun, D.I.; Curti, B.; Vanoni, M.A. Kinetic and mechanistic characterization of Mycobacterium tuberculosis glutamyl-tRNA synthetase and determination of its oligomeric structure in solution (2009), FEBS J., 276, 1398-1417.
[Chang 2009] Chang, K.M.; Hendrickson, T.L. Recognition of tRNAGln by Helicobacter pylori GluRS2 - a tRNAGln-specific glutamyl-tRNA synthetase (2009), Nucleic Acids Res., 37, 6942-6949.
[Nagao 2009] Nagao, A.; Suzuki, T.; Katoh, T.; Sakaguchi, Y.; Suzuki, T. Biogenesis of glutaminyl-mt tRNAGln in human mitochondria (2009), Proc. Natl. Acad. Sci. USA, 106, 16209-16214.
[Ito 2010] Ito, T.; Kiyasu, N.; Matsunaga, R.; Takahashi, S.; Yokoyama, S. Structure of nondiscriminating glutamyl-tRNA synthetase from Thermotoga maritima (2010), Acta Crystallogr. Sect. D, 66, 813-820.
[Katz 2010] Katz, A.; Banerjee, R.; de Armas, M.; Ibba, M.; Orellana, O. Redox status affects the catalytic activity of glutamyl-tRNA synthetase (2010), Biochem. Biophys. Res. Commun., 398, 51-55.
[Balg 2010] Balg, C.; De Mieri, M.; Huot, J.L.; Blais, S.P.; Lapointe, J.; Chenevert, R. Inhibition of Helicobacter pylori aminoacyl-tRNA amidotransferase by chloramphenicol analogs (2010), Bioorg. Med. Chem., 18, 7868-7872.
[Pedroni 2012] Pedroni, M.J.; Luu, T.N.; Lau, A.O. Babesia bovis: a bipartite signal directs the glutamyl-tRNA synthetase to the apicoplast (2012), Exp. Parasitol., 131, 261-266.
[Mailu 2013] Mailu, B.M.; Ramasamay, G.; Mudeppa, D.G.; Li, L.; Lindner, S.E.; Peterson, M.J.; DeRocher, A.E.; Kappe, S.H.; Rathod, P.K.; Gardner, M.J. A nondiscriminating glutamyl-tRNA synthetase in the Plasmodium apicoplast: the first enzyme in an indirect aminoacylation pathway (2013), J. Biol. Chem., 288, 32539-32552.
[Grant 2013] Grant, T.D.; Luft, J.R.; Wolfley, J.R.; Snell, M.E.; Tsuruta, H.; Corretore, S.; Quartley, E.; Phizicky, E.M.; Grayhack, E.J.; Snell, E.H. The structure of yeast glutaminyl-tRNA synthetase and modeling of its interaction with tRNA (2013), J. Mol. Biol., 425, 2480-2493.
[O'Donoghue 2011] O'Donoghue, P.; Sheppard, K.; Nureki, O.; Soell, D. Rational design of an evolutionary precursor of glutaminyl-tRNA synthetase (2011), Proc. Natl. Acad. Sci. USA, 108, 20485-20490.
[Chongdar 2014] Chongdar, N.; Dasgupta, S.; Datta, A.B.; Basu, G. Preliminary X-ray crystallographic analysis of an engineered glutamyl-tRNA synthetase from Escherichia coli (2014), Acta Crystallogr. Sect. F, 70, 922-927 .
[Chongdar 2015] Chongdar, N.; Dasgupta, S.; Datta, A.B.; Basu, G. Dispensability of zinc and the putative zinc-binding domain in bacterial glutamyl-tRNA synthetase (2015), Biosci. Rep., 35, e00184 .
[Hu 2015] Hu, Y.; Guerrero, E.; Keniry, M.; Manrrique, J.; Bullard, J.M. Identification of chemical compounds that inhibit the function of glutamyl-tRNA synthetase from Pseudomonas aeruginosa (2015), J. Biomol. Screen., 20, 1160-1170 .
[Hadd 2014] Hadd, A.; Perona, J.J. Coevolution of specificity determinants in eukaryotic glutamyl- and glutaminyl-tRNA synthetases (2014), J. Mol. Biol., 426, 3619-3633 .
[Lee 2016] Lee, E.Y.; Lee, H.C.; Kim, H.K.; Jang, S.Y.; Park, S.J.; Kim, Y.H.; Kim, J.H.; Hwang, J.; Kim, J.H.; Kim, T.H.; Arif, A.; Kim, S.Y.; Choi, Y.K.; Lee, C.; Lee, C.H.; Jung, J.U.; Fox, P.L.; Kim, S.; Lee, J.S.; Kim, M.H. Infection-specific phosphorylation of glutamyl-prolyl tRNA synthetase induces antiviral immunity (2016), Nat. Immunol., 17, 1252-1262 .
[Blais 2015] Blais, S.P.; Kornblatt, J.A.; Barbeau, X.; Bonnaure, G.; Laguee, P.; Chenevert, R.; Lapointe, J. tRNAGlu increases the affinity of glutamyl-tRNA synthetase for its inhibitor glutamyl-sulfamoyl-adenosine, an analogue of the aminoacylation reaction intermediate glutamyl-AMP mechanistic and evolutionary implications (2015), PLoS ONE, 10, e0121043 .